SLC25A11 (Homo sapiens): relations recorded in Recon X
Pathway Commons derived these pairs by rule from the database's reactions. Any PMIDs belong to those reactions, and may not test the pair.

SLC25A11 catalyses a step that follows the step catalysed by ABAT [PMID 7721088, 10407778, 14598172, 15304357]; ABCD1 [PMID 14598172]; ACO1 [PMID 8087205, 14598172]; ACO2 [PMID 8087205, 14598172]; ACY1 [PMID 2006156, 14598172]; ALDH4A1 [PMID 454616, 2088925, 14598172, 15663181]; ARG1 [PMID 1008818, 14598172]; BCAT1 [PMID 6933702, 9165094, 14598172]; BCAT2 [PMID 6933702, 9165094, 14598172]; FASN [PMID 4424886, 4441366, 5099217, 8329439, 10585886, 14598172 and 2 more]; FH [PMID 14598172, 16774737, 17111171, 17111172]; GATM [PMID 8547310, 14598172]; GLUD2 [PMID 3368458, 12324473, 14598172]; GOT1 [PMID 2225456, 3346220, 6930651, 7113743, 14598172, 15189131]; GOT2 [PMID 754189, 1973834, 3346220, 4052435, 4687397, 6930651 and 8 more]; GPT [PMID 9866202, 11863375, 14598172, 16489927]; GPT2 [PMID 9866202, 11863375, 14598172, 16489927]; IDH1 [PMID 319948, 894284, 3003502, 4436326, 5114531, 9866202 and 3 more]; IDH2 [PMID 319948, 894284, 3003502, 4436326, 4687397, 5114531 and 15 more]; IDH3A [PMID 4336621, 4687397, 8597574, 10601238, 14555658, 14598172 and 8 more]; IDH3B [PMID 4336621, 4687397, 8597574, 10601238, 14555658, 14598172 and 8 more]; IDH3G [PMID 4336621, 4687397, 8597574, 10601238, 14555658, 14598172 and 8 more]; KYAT1 [PMID 8908429, 10559215, 10756023, 14598172]; MAN1C1 [PMID 319948, 894284, 3003502, 4436326, 5114531, 14598172]; MDH1 [PMID 2775751, 3052244, 4687397, 8597574, 9933076, 14598172 and 8 more].
SLC25A11 catalyses a step that follows the step catalysed by MDH1B [PMID 9933076, 14598172, 15565635]; MDH2 [PMID 9933076, 14598172, 15565635]; OAT [PMID 1737786, 4687397, 6819292, 8597574, 9514741, 14598172 and 3 more]; PSAT1 [PMID 12633500, 14598172]; SLC13A3 [PMID 10099705, 10794676, 14598172]; SLC25A10 [PMID 4441366, 4687397, 8597574, 10585886, 14598172, 16920706 and 3 more]; SLC25A15 [PMID 14598172]; SLC25A2 [PMID 14598172]; SLC25A21 [PMID 11083877, 14598172]; SLC3A1 [PMID 10958334, 11546643, 14598172, 18195088, 19184091]; SLC7A1 [PMID 1348489, 7534987, 8954799, 11591158, 11891586, 12049641 and 2 more]; SLC7A2 [PMID 1348489, 7534987, 8954799, 11591158, 11891586, 12049641 and 2 more]; SLC7A3 [PMID 1348489, 7534987, 8954799, 11591158, 11891586, 12049641 and 2 more]; SLC7A5 [PMID 14598172, 14770309, 14770310]; SLC7A6 [PMID 14598172, 14770309, 14770310]; SLC7A9 [PMID 10958334, 11546643, 12739169, 14598172, 18195088, 19184091]; TAT [PMID 1973834, 14598172].
SLC25A11 catalyses a step that precedes the step catalysed by ABAT [PMID 7721088, 10407778, 14598172, 15304357]; ABCD1 [PMID 14598172]; ACO1 [PMID 8087205, 14598172]; ACO2 [PMID 8087205, 14598172]; ALDH4A1 [PMID 454616, 2088925, 14598172, 15663181]; BBOX1 [PMID 4687397, 6497835, 8597574, 9753662, 14598172, 16920706 and 3 more]; BCAT1 [PMID 4687397, 6933702, 8597574, 9165094, 14598172, 16141215 and 3 more]; BCAT2 [PMID 6933702, 9165094, 14598172]; DLD [PMID 1542694, 14598172]; DLST [PMID 1542694, 14598172]; FAM227B [PMID 448355, 487087, 14598172]; FASN [PMID 4424886, 4441366, 5099217, 8329439, 10585886, 14598172 and 2 more]; FH [PMID 14598172, 16774737, 17111171, 17111172]; GALK1 [PMID 448355, 487087, 14598172]; GLUD2 [PMID 3368458, 12324473, 14598172]; GOT1 [PMID 2225456, 2241899, 3346220, 4687397, 6930651, 7113743 and 8 more]; GOT2 [PMID 754189, 1973834, 3346220, 6930651, 14598172, 15189131 and 1 more]; GPT [PMID 9866202, 11863375, 14598172, 16489927]; GPT2 [PMID 9866202, 11863375, 14598172, 16489927]; HAL [PMID 8530107, 14598172]; HDC [PMID 14466899, 14598172]; IDH1 [PMID 4687397, 8597574, 9866202, 14598172, 16489927, 16920706 and 3 more]; IDH2 [PMID 8187868, 9866202, 12234803, 14598172, 16489927]; KYAT1 [PMID 8908429, 10559215, 10756023, 13357462, 14598172, 15016471]; MDH1 [PMID 9933076, 14598172, 15565635].
SLC25A11 catalyses a step that precedes the step catalysed by MDH1B [PMID 9933076, 14598172, 15565635]; MDH2 [PMID 4687397, 8597574, 9792106, 9933076, 14598172, 15565635 and 7 more]; ME1 [PMID 1993674, 14598172]; ME2 [PMID 1993674, 4687397, 7757881, 8597574, 12121650, 12962632 and 8 more]; ME3 [PMID 1993674, 4687397, 7818469, 8597574, 14596586, 14598172 and 7 more]; OAT [PMID 9514741, 14598172]; OGDH [PMID 1542694, 14598172]; OTC [PMID 6372096, 12538786, 14598172]; PDHX [PMID 1542694, 14598172]; PLOD1 [PMID 14598172]; PLOD3 [PMID 14598172]; SLC13A3 [PMID 10099705, 10794676, 14598172]; SLC25A10 [PMID 4441366, 4687397, 8597574, 10585886, 14598172, 16920706 and 3 more]; SLC25A15 [PMID 14598172]; SLC25A2 [PMID 14598172]; SLC25A21 [PMID 11083877, 14598172]; SLC38A3 [PMID 10823827, 12845534, 14598172, 18195088]; SLC38A5 [PMID 10823827, 12845534, 14598172, 18195088]; SLC7A1 [PMID 12506130, 14598172, 14770310, 17494634]; SLC7A5 [PMID 14598172, 14770309, 14770310]; SLC7A6 [PMID 14598172, 14770309, 14770310]; SLC7A9 [PMID 12739169, 14598172]; TAT [PMID 1973834, 4687397, 8597574, 14598172, 16602095, 16640556 and 4 more]; TMLHE [PMID 627563, 11431483, 11802770, 14598172].
SLC25A11 controls transport of the chemical (S)-malate(2-) [PMID 4687397, 8597574, 14598172, 16920706, 25637873, 29431636]; 2-oxoglutarate(2-) [PMID 4687397, 8597574, 14598172, 16920706, 25637873, 29431636]; L-histidine [PMID 14598172]; ornithine [PMID 14598172].